Relations of Homo sapiens PSMA7 in PhosphoSitePlus, through Pathway Commons

PSMA7 has its phosphorylation controlled by ABL1 [PMID 16678104, 16946300, 20090780, 21552520, 25620702, 25814448]; ABL2 [PMID 16678104, 16946300, 20090780, 21552520, 25620702, 25814448].